Type: protein
Organism: Homo sapiens

Curated causal relations that act on it:
- Ub:E2 (complex: E2 conjugating enzyme, Ubiquitin) up-regulates the activity of [this protein] by ubiquitination.
  Evidence (PMID 34199813; Homo sapiens): The ubiquitination process is mediated sequentially by three classes of enzymes consisting of a Ub-activating enzyme E1, a Ub-conjugating enzyme E2, and a Ub ligase E3. Ub is first activated by E1 in an adenosine 5′-triphosphate (ATP)-dependent manner t

Regulated entity: RNF141
Identifier: Q8WVD5
Protein name: RING finger protein 141